A KEGG ortholog group

Functional classification
- KEGG Orthology (KO) > Brite Hierarchies > Protein families: genetic information processing > Membrane trafficking
- Membrane trafficking > Endoplasmic reticulum (ER) - Golgi transport > Others > ER membrane protein complex

The ortholog described above: ER membrane protein complex subunit 4
KEGG ortholog K23565
Symbol: EMC4, TMEM85

Genes in model organisms
- Homo sapiens (human): EMC4
- Mus musculus (house mouse): Emc4
- Drosophila melanogaster (fruit fly): EMC4
- Caenorhabditis elegans (nematode): perm-3
- Saccharomyces cerevisiae (budding yeast): EMC4
- Arabidopsis thaliana (thale cress): AT5G10780
- Rattus norvegicus (rat): Emc4
- Danio rerio (zebrafish): emc4
- Schizosaccharomyces pombe (fission yeast): emc4
- Oryza sativa japonica (Japanese rice): 4332886

Cross-references
- TC: 3.A.27.1

References
- Ring G et al. Transmembrane protein 85 from both human (TMEM85) and yeast (YGL231c) inhibit hydrogen peroxide mediated cell death in yeast. FEBS Lett 582:2637-42 (2008) PMID:18586032
